Purine degradation in an organism that the file does not name
Subsystem of OptFlux repository model iMA871, a genome-scale metabolic model of an organism that the file does not name. It holds 28 reactions and 12 genes.

reaction | equation | compartment | EC | gene rule | PMID
5'-nucleotidase | H2O_H2O + AMP_C10H14N5O7P → Orthophosphate_H3O4P + Adenosine_C10H13N5O4 | cytoplasm | 3.1.3.5 | g128775 | -
Adenosine deaminase | H2O_H2O + Adenosine_C10H13N5O4 → NH3_H3N + Inosine_C10H12N4O5 | cytoplasm | 3.5.4.4 | g49658 or g183577 | -
Purine nucleosidase/purine nucleoside hydrolase | H2O_H2O + Inosine_C10H12N4O5 → Hypoxanthine_C5H4N4O + D-Ribose_C5H10O5 | cytoplasm | 3.2.2.1 | g55818 | -
Purine nucleotide phosphorylase, xanthosine phosphorylase | Deoxyinosine_C10H12N4O4 + Orthophosphate_H3O4P ⇌ Hypoxanthine_C5H4N4O + Deoxy-ribose 1-phosphate | cytoplasm | 2.4.2.1 | g178461 | -
Purine nucleotide phosphorylase, xanthosine phosphorylase | Orthophosphate_H3O4P + Deoxyadenosine_C10H13N5O3 ⇌ Deoxy-ribose 1-phosphate + Adenine_C5H5N5 | cytoplasm | 2.4.2.1 | g178461 | -
AMP nucleosidase | H2O_H2O + AMP_C10H14N5O7P ⇌ D-Ribose 5-phosphate_C5H11O8P + Adenine_C5H5N5 | cytoplasm | 3.2.2.4 | - | -
Adenine deaminase | H2O_H2O + Adenine_C5H5N5 → Hypoxanthine_C5H4N4O + NH3_H3N | cytoplasm | 3.5.4.2 | g49658 or g183577 | -
Xanthine dehydrogenase | H2O_H2O + Hypoxanthine_C5H4N4O + NAD(+)_C21H27N7O14P2 ⇌ Xanthine_C5H4N4O2 + NADH_C21H29N7O14P2 | cytoplasm | 1.17.1.4 | g214667 | -
Xanthine dehydrogenase (purine hydroxylase I) | H2O_H2O + Xanthine_C5H4N4O2 + NAD(+)_C21H27N7O14P2 ⇌ NADH_C21H29N7O14P2 + Ureate | cytoplasm | 1.17.1.4 | g214667 | -
Uricase | H2O_H2O + Oxygen_O2 + Ureate ⇌ 5-hydroxyisourate_C5H4N4O4 + Hydrogen peroxide_H2O2 | cytoplasm | 1.7.3.3 | g55563 or g51359 | -
Hydroxyisourate hydrolase + spontaneous conversion | H2O_H2O + 5-hydroxyisourate_C5H4N4O4 → Allantoin_C4H6N4O3 + CO2_CO2 | cytoplasm | 3.5.2.17 | - | -
Allantoinase | H2O_H2O + Allantoin_C4H6N4O3 ⇌ Allantoate_C4H8N4O4 | cytoplasm | 3.5.2.5 | - | -
Allantoicase | H2O_H2O + Allantoate_C4H8N4O4 ⇌ Urea_CH4N2O + (-)-Ureidoglycolate_C3H6N2O4 | cytoplasm | 3.5.3.4 | g172988 | -
Ureidoglycolate hydrolase | H2O_H2O + (-)-Ureidoglycolate_C3H6N2O4 → 2 NH3_H3N + Glyoxylate_C2H2O3 + CO2_CO2 | cytoplasm | 3.5.3.19 | g193909 | -
Guanine aminohydrolase | H2O_H2O + Guanine_C5H5N5O ⇌ Xanthine_C5H4N4O2 + NH3_H3N | cytoplasm | 3.5.4.3 | g38774 or g184651 | -
Purine nucleotide phosphorylase, xanthosine phosphorylase | Orthophosphate_H3O4P + Xanthosine_C10H12N4O6 ⇌ Xanthine_C5H4N4O2 + D-Ribose 1-phosphate_C5H11O8P | cytoplasm | 2.4.2.1 | g178461 | -
purine nucleosidase | Orthophosphate_H3O4P + Guanosine_C10H13N5O5 ⇌ Guanine_C5H5N5O + D-Ribose 5-phosphate_C5H11O8P | cytoplasm | 3.2.2.1 | g55818 | -
Purine nucleotide phosphorylase, xanthosine phosphorylase | Deoxyguanosine_C10H13N5O4 + Orthophosphate_H3O4P ⇌ Guanine_C5H5N5O + Deoxy-ribose 1-phosphate | cytoplasm | 2.4.2.1 | g178461 | -
Purine nucleotide phosphorylase, xanthosine phosphorylase | Orthophosphate_H3O4P + Inosine_C10H12N4O5 → Hypoxanthine_C5H4N4O + D-Ribose 1-phosphate_C5H11O8P | cytoplasm | 2.4.2.1 | g178461 | -
Purine nucleoside hydrolase | H2O_H2O + Adenosine_C10H13N5O4 → D-Ribose_C5H10O5 + Adenine_C5H5N5 | cytoplasm | 3.2.2.1 | g55818 | -
5'-nucleotidase | H2O_H2O + dAMP_C10H14N5O6P → Orthophosphate_H3O4P + Deoxyadenosine_C10H13N5O3 | cytoplasm | 3.1.3.5 | g128775 | -
Adenine deaminase/adenosine deaminase | H2O_H2O + Deoxyadenosine_C10H13N5O3 → Deoxyinosine_C10H12N4O4 + NH3_H3N | cytoplasm | 3.5.4.4 | g49658 or g183577 | -
5'-nucleotidase | H2O_H2O + IMP_C10H13N4O8P → Orthophosphate_H3O4P + Inosine_C10H12N4O5 | cytoplasm | 3.1.3.5 | g128775 | -
5'-nucleotidase | H2O_H2O + Xanthosine 5'-phosphate_C10H13N4O9P → Orthophosphate_H3O4P + Xanthosine_C10H12N4O6 | cytoplasm | 3.1.3.5 | g128775 | -
5'-nucleotidase | H2O_H2O + dGMP_C10H14N5O7P → Deoxyguanosine_C10H13N5O4 + Orthophosphate_H3O4P | cytoplasm | 3.1.3.5 | g128775 | -
purine nucleosidase | H2O_H2O + IMP_C10H13N4O8P → D-Ribose 5-phosphate_C5H11O8P + Hypoxanthine_C5H4N4O | cytoplasm | 3.2.2.1 | g55818 | -
5'-nucleotidase | H2O_H2O + GMP_C10H14N5O8P → Orthophosphate_H3O4P + Guanosine_C10H13N5O5 | cytoplasm | 3.1.3.5 | g128775 | -
Purine nucleosidase/purine nucleoside hydrolase | H2O_H2O + Guanosine_C10H13N5O5 → Guanine_C5H5N5O + D-Ribose_C5H10O5 | cytoplasm | 3.2.2.1 | g55818 | -